Reaction: 5-methylcytosine (MNXM3509) [side 1] = 5-methylcytosine (MNXM3509) [side 2]
Mass and charge balanced. Transport between compartments.
Compounds:
- 5-methylcytosine (MNXM3509; chebi:27551), C5H7N3O, charge 0, SMILES CC1=CNC(=O)N=C1N

The same reaction in each source database:
- BiGG: 5-Methylcytosine [model boundary] = 5-Methylcytosine [extracellular]
- BiGG: 5-Methylcytosine [periplasm] = 5-Methylcytosine [extracellular]

Names: 5 Methylcytosine exchange; Cytosine transport in via diffusion

Source identifiers: BiGG EX_5mcsn_e, BiGG MCSNtex
MetaNetX MNXR156396
